aluminum-activated malate transporter family protein
KEGG ortholog K25841
Symbol: ALMT

[Functional classification]
  KEGG Orthology (KO) > Brite Hierarchies > Protein families: signaling and cellular processes > Transporters
  Transporters > Other transporters > Electrochemical potential-driven transporters

[Genes in model organisms]
  Arabidopsis thaliana (thale cress): ALMT1, AT1G08440, AT1G18420, AT1G25480, AT1G68600, ALMT6, AT2G27240, AT3G11680, ALMT9, AT4G00910, AT4G17585, ALMT12, AT5G46600, AT5G46610
  Oryza sativa japonica (Japanese rice): 107275756, 4324653, 4327877, 4330288, 4335813, 4336695, 4340720, 4340924, 4349462

[Cross-references]
  TC: 2.A.85.2

[References]
  Sasaki T et al. A wheat gene encoding an aluminum-activated malate transporter. Plant J 37:645-53 (2004) PMID:14871306
  Meyer S et al. AtALMT12 represents an R-type anion channel required for stomatal movement in Arabidopsis guard cells. Plant J 63:1054-62 (2010) PMID:20626656
  Dreyer I et al. Molecular Evolution of Slow and Quick Anion Channels (SLACs and QUACs/ALMTs). Front Plant Sci 3:263 (2012) PMID:23226151
